nocapeptin A biosynthetic gene cluster from Nocardia terpenica IFM 0406 (MIBiG BGC0002825)

Organism: Nocardia terpenica IFM 0406 (NCBI taxon 455432)
Biosynthetic class: ribosomal, unmodified (precursor peptide NopA, core GWYGSQWDGPTGQRD)
Locus: KV411304.1, positions 1626613-1632294. Evidence linking the locus to the compound: Correlation of genomic and metabolomic data
Annotation: completeness complete, quality questionable.

Compounds
- nocapeptin A: SMILES C[C@H](O)[C@@H](NC(=O)[C@@H]1CCCN1C(=O)CNC(=O)[C@@H]1CC(=O)NCC(=O)N[C@@H]2Cc3cn(-c4cc(C[C@H](NC2=O)C(=O)NCC(=O)N[C@H](CO)C(=O)N[C@H](CCC(N)=O)C(=O)N[C@H](Cc2c[nH]c5ccccc25)C(=O)N1)ccc4O)c1ccccc31)C(=O)NCC(=O)N[C@H](CCC(N)=O)C(=O)N[C@@H](CCCNC(N)=N)C(=O)N[C@H](CC(O)=O)C(O)=O; bioactivity: antibacterial; structure evidence: NMR

Genes, in cluster order
- NopA (38 aa, + strand)
- NopC (AWN90_28360, KZM72697.1; 547 aa, + strand): Asparagine synthase. predicted role: biosynthetic; Protein ID in publication: WP_171983240.1; domains Asn_synthase
- NopF (AWN90_28365, KZM72698.1; 407 aa, + strand): Cytochrome P450. predicted role: biosynthetic, additional; Protein ID in publication: WP_156674500.1; domains p450
- NopD (AWN90_28370, KZM72699.1; 575 aa, + strand): ABC transporter. predicted role: transport; Protein ID in publication: WP_171983239.1
- NopE (AWN90_28375, KZM72700.1; 86 aa, + strand): Stand alone lasso RRE. predicted role: biosynthetic, additional; Protein ID in publication: WP_067588831.1; domains Stand_Alone_Lasso_RRE, PF05402
- NopB (157 aa, + strand). predicted role: biosynthetic; domains PF13471

References: doi:10.1101/2023.03.06.531328, doi:10.1039/d3sc02380j